MNXR147249: L-glutamate:2-oxo acid aminotransferase

Reaction: 2-oxoglutarate + alpha-Amino acid = a 2-oxo acid + L-glutamate
Not balanced or not checked.
Compounds:
- 2-oxoglutarate (MNXM1368744; chebi:16810), C5H4O5, charge -2, SMILES O=C([O-])CCC(=O)C(=O)[O-]
- alpha-Amino acid (MNXM735846; keggC:C05167), C2H4NO2*, charge 0, SMILES [*]C(N)C(=O)O
- a 2-oxo acid (named as in the source reaction)
- L-glutamate (MNXM741173; chebi:29985), C5H8NO4, charge -1, SMILES [NH3+][C@@H](CCC(=O)[O-])C(=O)[O-]

The same reaction in each source database:
- KEGG R01339 (L-glutamate:2-oxo acid aminotransferase): 2-Oxo acid + L-Glutamate <=> alpha-Amino acid + 2-Oxoglutarate
